# sterile alpha motif domain-contaning protein 9
KEGG ortholog K23949
Symbol: SAMD9, SAMD9L

[Diseases]
- Spinocerebellar ataxia (SCA) (H00063)
- Familial tumoral calcinosis (H01193)
- Ataxia-pancytopenia syndrome (H02524)
- Monosomy 7 myelodysplasia and leukemia syndrome (H02878)
- MIRAGE syndrome (H02879)

[Functional classification]
- KEGG Orthology (KO) > Brite Hierarchies > Protein families: genetic information processing > Membrane trafficking
- Membrane trafficking > Endosome - Lysosome transport > Others > Others

[Genes in model organisms]
- Homo sapiens (human): SAMD9L, SAMD9
- Mus musculus (house mouse): Samd9l
- Rattus norvegicus (rat): Samd9l, 134486562, Samd9

[References]
- Li CF et al. Human sterile alpha motif domain 9, a novel gene identified as down-regulated in aggressive fibromatosis, is absent in the mouse. BMC Genomics 8:92 (2007) doi:10.1186/1471-2164-8-92
